Reaction: Uracil + H2O2 = 5,6-dihydrouracil + O2
Mass and charge balanced.
Compounds:
- Uracil (MNXM1368457; seedM:cpd00092), C4H4N2O2, charge 0, SMILES O=C1CC=NC(=O)N1
- H2O2 (MNXM732620; chebi:16240), H2O2, charge 0, SMILES [H]OO[H]
- 5,6-dihydrouracil (MNXM506; chebi:15901), C4H6N2O2, charge 0, SMILES O=C1CCNC(=O)N1
- O2 (MNXM735438; chebi:15379), O2, charge 0, SMILES O=O

The same reaction in each source database:
- ModelSEED: O2 + Hydrouracil = H2O2 + Uracil

Names: 5,6-Dihydrouracil:oxygen oxidoreductase; 5,6-dihydrouracil:oxygen oxidoreductase; R00975; dihydrouracil oxidase
EC numbers: 1.3.3.7 (dihydrouracil oxidase)
Source identifiers: ModelSEED rxn00718
MetaNetX MNXR195627
